Organism: Homo sapiens
Source: OmniPath curated transcription factor targets

Targets, with the resources that list them (6):
- ITGA5 (integrin subunit alpha 5): CollecTRI, DoRothEA, DoRothEA-A, ExTRI, GEREDB, RegNetwork, SIGNOR, TRED, TRRUST; PMID 14610084
- ITGA5_ITGB1: SIGNOR; PMID 14610084
- ITGAV (integrin subunit alpha V): CollecTRI, DoRothEA, TRRUST; PMID 14610084
- ITGB1 (integrin subunit beta 1): CollecTRI, DoRothEA, RegNetwork, TRED, TRRUST; PMID 14610084
- ITGB3 (integrin subunit beta 3): CollecTRI, DoRothEA, GEREDB, GOA, RegNetwork, TRED, TRRUST; PMID 11850808, 14610084, 17187229
- PLAU (plasminogen activator, urokinase): CollecTRI, DoRothEA, ExTRI, GEREDB, TRRUST; PMID 10495851, 10648567, 11477555, 14610084

Transcription factor: HOXD3 (homeobox D3)
